Type: protein
Organism: Homo sapiens

Curated causal relations that act on it:
1. bevacizumab (antibody) down-regulates the activity of [this protein] by binding.
  Evidence (PMID 15961063; Homo sapiens, colorectal cancer cell): Clinical trials with VEGF inhibitors in a variety of malignancies are ongoing. Recently, a humanized anti-VEGF monoclonal antibody (bevacizumab; Avastin) has been approved by the FDA as a first-line treatment for metastatic colorectal cancer in combination with chemotherapy.

Regulated entity: VEGFD
Identifier: O43915
Protein name: Vascular endothelial growth factor D